Caption: A proposed scheme showing potential alternative pathways and redundancy in the biosynthesis pathway of PIMs, LM, and ManLAM. PimA, PimB, and PimC are three characterized manosyltransferases that use phosphatidyl-myo-inositol (PI) as a precursor lipid to synthesize lower order PIMs. PimE is implicated in the biosynthesis of higher order PIMs. MT1671/Rv1635c is the mannosyltransferase that adds the first mannose cap on M.tb ManLAM (Dinadayala et al. ; Appelmelk et al. ). The mannosyltransferase Rv2181 is described to have a dual function by adding α(1→2)-Manp to the ManLAM monocap to form the linear di- and trimannose caps and by adding α(1→2) branches to the mannan core of LM/LAM (Kaur et al. , ). Rv2174 is proposed in building the linear α(1→6) mannan core (Kaur et al. ; Mishra et al. ). GDP-mannose (GDP-Man) (Besra et al. ) and polyprenol monophosphomannose (PPM) (Gurcha et al. ; Baulard et al. ) are the proposed mannose donors in this biosynthetic pathway. EmbC is described as an arabinosyltransferase/transporter using decaprenol monophosphate arabinose (DPA) as an arabinose donor (Zhang et al. ; Berg et al. ). There are still many unknown manosyltransferases (ManTrs), arabinosyltransferases (AraTrs), and acyltransferases (AcylTrs) involved in ManLAM biosynthesis. Alternative steps or redundancy present in this pathway may explain how it is possible to bypass a given enzyme. As depicted, in each step there is primarily one enzyme implicated. It is possible that in some steps (i.e., conversion of Ac1PIM1 to Ac1PIM2) more than one enzyme participates in the process emphasizing the plasticity that can exist in this pathway. Conversely, as shown for Rv2181, one enzyme may direct several steps reducing considerably the number of transferases implicated in this pathway. AcxPIMy represents nomenclature where it is implicit that PIMy already has two acyl groups located in its glycerol, “x” = 1 or 2 defines tri-acylated or tetra-acylated PIMy, and “y” denotes the number of mannoses. The same nomenclature is applied for AcxLM, AcXLAM, and AcxManLAM.*AcxPIMy components are produced from steps in the biosynthesis of ManLAM that deviate to alternatively synthesize*PIM6,*Ac1PIM6 or*Ac2PIM6 as final products. AcylTrans* stands for potential succinyl-, malyl- and/or lactyl-transferases.
Paper: Inactivation of Mycobacterium tuberculosis mannosyltransferase pimB reduces the cell wall lipoarabinomannan and lipomannan content and increases the rate of bacterial-induced human macrophage cell death. Jordi B Torrelles, et al. Glycobiology. 2009 Jul;19(7):743-755. PMC2688391, Fig. 8
Pathway figure: Proposed scheme showing potential alternative pathways and redundancy in the biosynthesis pathway of PIMs, LM, and ManLAM
